Organism: Pongo abelii (Sumatran orangutan) (Pongo pygmaeus abelii)

Member: 4-trimethylaminobutyraldehyde dehydrogenase, gene ALDH9A1, UniProt Q5R8A4, EC 1.2.1.47, 1.2.1.3, 1.2.1.46, 1.2.1.19
  4-(trimethylamino)butanal + NAD(+) + H2O = 4-(trimethylamino)butanoate + NADH + 2 H(+) [RHEA:17985]
  an aldehyde + NAD(+) + H2O = a carboxylate + NADH + 2 H(+) [RHEA:16185]
  4-aminobutanal + NAD(+) + H2O = 4-aminobutanoate + NADH + 2 H(+) [RHEA:19105]
  formaldehyde + NAD(+) + H2O = formate + NADH + 2 H(+) [RHEA:16425]
  acetaldehyde + NAD(+) + H2O = acetate + NADH + 2 H(+) [RHEA:25294]
  imidazole-4-acetaldehyde + NAD(+) + H2O = imidazole-4-acetate + NADH + 2 H(+) [RHEA:31059]
  acrolein + NAD(+) + H2O = acrylate + NADH + 2 H(+) [RHEA:69084]
  (5-hydroxyindol-3-yl)acetaldehyde + NAD(+) + H2O = (5-hydroxyindol-3-yl)acetate + NADH + 2 H(+) [RHEA:31215]
  3,4-dihydroxyphenylacetaldehyde + NAD(+) + H2O = 3,4-dihydroxyphenylacetate + NADH + 2 H(+) [RHEA:69080]
  spermine monoaldehyde + NAD(+) + H2O = N-(2-carboxyethyl)spermidine + NADH + 2 H(+) [RHEA:69168]
  propanal + NAD(+) + H2O = propanoate + NADH + 2 H(+) [RHEA:67256]
  butanal + NAD(+) + H2O = butanoate + NADH + 2 H(+) [RHEA:69088]
  pentanal + NAD(+) + H2O = pentanoate + NADH + 2 H(+) [RHEA:69092]
  hexanal + NAD(+) + H2O = hexanoate + NADH + 2 H(+) [RHEA:67276]
  Location: Cytoplasm, cytosol. Cytoplasm
  Evidence for the pathway: by similarity
Member: Gamma-butyrobetaine dioxygenase, gene BBOX1, UniProt Q5R5D8, EC 1.14.11.1
  4-(trimethylamino)butanoate + 2-oxoglutarate + O2 = carnitine + succinate + CO2 [RHEA:24028]
  Cofactors: Fe(2+), L-ascorbate
  Location: Cytoplasm
  Evidence for the pathway: by similarity

Pathway: carnitine biosynthesis (amine and polyamine biosynthesis) in Pongo abelii (Sumatran orangutan) (Pongo pygmaeus abelii).
